Dietary fiber influences bone health by inhibiting osteoclast function and promoting bone formation
Dietary fiber derived short-chain fatty acids as a critical driver of the gut–bone axis in animal bone health: A review. Zeshan Zulfiqar, et al. Anim Nutr. 2025 Sep;22(NA). PMC12391820, F4

Dietary fiber influences bone health by inhibiting osteoclast function and promoting bone formation. It acts through multiple signaling pathways (ERK, JNK, p38MAPK, PPAR, eNOS, mTOR, etc.), which collectively reduce osteoclast differentiation and activity. For example, ERK, and p38MAPK pathways suppress the maturation of osteoclast precursors, while PPAR signaling modulates lipid metabolism to inhibit osteoclast activation. By these mechanisms, dietary fiber maintains a balance favoring bone formation, thereby supporting bone mineral density (BMD) and overall skeletal health. ERK = extracellular signal-regulated kinase; JNK = Jun N-terminal kinase; PPAR = peroxisome proliferator-actiavted receptors; MAPK = mitogen activated protein kinase; eNOS = endothelial nitric oxide synthase; NIK = NF-κB inducing kinase; IDO = indoleamine 2,3-dioxygenase; TCA = tricarboxylic acid; HSC = hepatic stellate cells; HIF = hypoxia inducible factor; mTOR = mammalian target of rapamycine; TRAF6 = tumor necrosis factor receptor associated factor 6; NF-κB = nuclear factor-kappa B; NFATC1 = nuclear factor of activated T cells calcineurin dependent 1; OPG = osteoprotegerin; LC3 = microtubule associated protein1 light chain 3; OC = osteoclast; OB = osteoblast

Automatic matches of the figure's words to Homo sapiens gene names (unchecked): MTOR, TRAF6, CD4, TLR9, CTLA4, CD86, CD80
